Organism: Homo sapiens

Steps (the source gives no order; links and order are inferred where one step's product is used by another):

(1) Complex assembly
Reaction: RACK1 + Syndecan-2 (SDC2) + RasGAP (RASA1) => Syndecan-2/RACK1 [membrane raft] + Syndecan-2/RasGAP
Catalysed by: HRAS [plasma membrane]
Positive regulators: the process DNA mediated transformation
Where:
  Syndecan-2/RACK1 = complex of RACK1, Syndecan-2 (SDC2) {O4'-phospho-L-tyrosine at 180}
  Syndecan-2/RasGAP = complex of Syndecan-2 (SDC2), RasGAP (RASA1)
Evidence (PubMed): 15752734, 16997272
Followed by: step 2, step 3

(2) Complex assembly
Reaction: Syndecan-2/RasGAP/Src => Src [plasma membrane] + Syndecan-2/RasGAP
Catalysed by: Syndecan-2/RACK1 [membrane raft]
Where:
  Syndecan-2/RasGAP/Src = complex of Syndecan-2 (SDC2), RasGAP (RASA1), Src {active, O4'-phospho-L-tyrosine at 418}
Evidence (PubMed): 15752734
Followed by: step 3

(3) Complex assembly
Reaction: Src [plasma membrane] + Syndecan-2/RasGAP => Syndecan-2/RasGAP/Src
Evidence (PubMed): 15752734
Followed by: step 2

(4) Complex assembly
Reaction: GM-CSF (CSF2) [extracellular region] + Syndecan-2 (SDC2) => Syndecan-2/GM-CSF
Positive regulators: the process Osteoblast
Where:
  Syndecan-2/GM-CSF = complex of GM-CSF (CSF2), Syndecan-2 (SDC2) {O4'-phospho-L-tyrosine at 191, O4'-phospho-L-tyrosine at 200}
Evidence (PubMed): 10734053
Followed by: step 5

(5)
Reaction: Erk1-2 => Erk1-2-active (MAPK3) {active}
Catalysed by: Syndecan-2/GM-CSF
Where:
  Erk1-2 = any of Erk1 (MAPK3), Erk2 (MAPK1)
  Erk1-2-active (MAPK3) {active} = any of Erk1 (MAPK3) {active, O-phospho-L-threonine at 201, O4'-phospho-L-tyrosine at 203}, Erk2 (MAPK1) {active, O-phospho-L-threonine at 182, O4'-phospho-L-tyrosine at 184}
Evidence (PubMed): 10734053
Followed by: angiogenesis

(6) Complex assembly
Reaction: CASK + Syndecan-2 (SDC2) => Syndecan-2/CASK [synapse]
Where:
  Syndecan-2/CASK = complex of Syndecan-2 (SDC2), CASK
Evidence (PubMed): 9660869, 9660868
Followed by: step 7

(7) Complex assembly
Reaction: Syndecan-2/CASK [synapse] + Protein 4.1 (EPB41) => Syndecan-2/CASK/Protein 4.1 [basolateral plasma membrane]
Where:
  Syndecan-2/CASK/Protein 4.1 = complex of Protein 4.1 (EPB41), Syndecan-2 (SDC2), CASK
Evidence (PubMed): 9660868

(8) Complex assembly
Reaction: Neurofibromin (NF1) + Syndecan-2 (SDC2) => Syndecan-2/Neurofibromin
Where:
  Syndecan-2/Neurofibromin = complex of Neurofibromin (NF1), Syndecan-2 (SDC2)
Evidence (PubMed): 17548511
Followed by: step 9

(9)
Reaction: PKA (PRKACA) => PKA (PRKACA) {active}
Catalysed by: Syndecan-2/Neurofibromin
Evidence (PubMed): 17548511

(10)
Reaction: JNK (MAPK8) => JNK (MAPK8) {active, O-phospho-L-threonine at 183, O4'-phospho-L-tyrosine at 185}
Catalysed by: Syndecan-2 (SDC2)
Evidence (PubMed): 15936998
Followed by: step 11

(11) Gene expression
Product: BAX
Positive regulators: JNK (MAPK8) {active, O-phospho-L-threonine at 183, O4'-phospho-L-tyrosine at 185}
Evidence (PubMed): 15936998

(12) Complex assembly
Reaction: Syndecan-2 (SDC2) + Fibronectin (FN1) => Syndecan-2/Fibronectin
Where:
  Syndecan-2/Fibronectin = complex of Syndecan-2 (SDC2), Fibronectin (FN1)
Evidence (PubMed): 11931647
Followed by: actin cytoskeleton reorganization

(13) Complex assembly
Reaction: Syndecan-2 (SDC2) + PI-4-5-P2 [plasma membrane] + Syntenin (SDCBP) => Syndecan-2/Syntenin/PI-4-5-P2 [plasma membrane]
Where:
  Syndecan-2/Syntenin/PI-4-5-P2 = complex of PI-4-5-P2, Syndecan-2 (SDC2), Syntenin (SDCBP)
Evidence (PubMed): 16139226
Followed by: positive regulation of cell-cell adhesion

(14) Complex assembly
Reaction: MMP2 + Syndecan-2 (SDC2) => Syndecan-2/MMP2
Where:
  Syndecan-2/MMP2 = complex of Syndecan-2 (SDC2), MMP2 {inactive}
Evidence (PubMed): 17623663
Followed by: Metastasis

(15) Complex assembly
Reaction: Syndecan-2 (SDC2) + TGFB1 => Syndecan-2/TGFB1
Where:
  Syndecan-2/TGFB1 = complex of TGFB1, Syndecan-2 (SDC2)
Evidence (PubMed): 10639336, 14976204
Followed by: extracellular matrix organization

(16) Complex assembly
Reaction: TACI (TNFRSF13B) + Syndecan-2 (SDC2) => Syndecan-2/TACI
Where:
  Syndecan-2/TACI = complex of TACI (TNFRSF13B), Syndecan-2 (SDC2)
Evidence (PubMed): 16357320
Followed by: calcineurin-NFAT signaling pathway

(17)
Reaction: Syndecan-2 (SDC2) => Syndecan-2 (SDC2) {O-phospho-L-serine at 187, O-phospho-L-serine at 188}
Catalysed by: PKC (PRRT2) {active}
Evidence (PubMed): 12507425, 9244383, 8528141
Followed by: determination of left/right symmetry

(18) Complex assembly
Reaction: PKC delta (PRKCD) + Syndecan-2 (SDC2) => Syndecan-2/PKC delta
Positive regulators: the process Osteosarcoma
Where:
  Syndecan-2/PKC delta = complex of Syndecan-2 (SDC2), PKC delta (PRKCD) {inactive, O-phospho-L-threonine at 505}
Evidence (PubMed): 15936998, 16440330
Followed by: step 19

(19) Complex assembly
Reaction: 2 Caspase 3 (CASP3) => Caspase 3 (tetramer) {active}
Catalysed by: Syndecan-2/PKC delta
Where:
  Caspase 3 (tetramer) {active} = complex of 2 Caspase 3 p12 (CASP3), 2 Caspase 3 p17 (CASP3)
Evidence (PubMed): 15936998, 16440330

(20) Complex assembly
Reaction: IL8 (CXCL8) [extracellular region] + Syndecan-2 (SDC2) => Syndecan-2/IL8
Where:
  Syndecan-2/IL8 = complex of IL8 (CXCL8), Syndecan-2 (SDC2)
Evidence (PubMed): 14527339
Followed by: angiogenesis

(21) Complex assembly
Reaction: 2 FGFR/FGF + Syndecan-2 (SDC2) => FGFR/FGF/Syndecan-2 {active}
Where:
  FGFR/FGF = complex of FGFR (FGFR3), FGF (FGFR2)
  FGFR/FGF/Syndecan-2 {active} = complex of 2 FGFR (FGFR3), 2 FGF (FGFR2), Syndecan-2 (SDC2)
Evidence (PubMed): 10446183
Followed by: step 22

(22) Complex assembly
Inputs: FGFR/FGF/Syndecan-2 {active}
Evidence (PubMed): 10446183

(23) Complex assembly
Reaction: Synbindin (TRAPPC4) + Syndecan-2 (SDC2) => Syndecan-2/Synbindin [synapse]
Where:
  Syndecan-2/Synbindin = complex of Syndecan-2 (SDC2), Synbindin (TRAPPC4)
Evidence (PubMed): 11018053

(24) Complex assembly
Reaction: alpha2/beta1 Integrin + Syndecan-2 (SDC2) + Laminin alpha3 (LAMA3) => Syndecan-2/alpha2/beta1 Integrin {form 1}
Positive regulators: the process Fibroblast
Where:
  alpha2/beta1 Integrin = complex of beta1 integrin (ITGB1), alpha2 Integrin (ITGA2)
  Syndecan-2/alpha2/beta1 Integrin {form 1} = complex of beta1 integrin (ITGB1), alpha2 Integrin (ITGA2), Laminin alpha3 (LAMA3), Syndecan-2 (SDC2)
Evidence (PubMed): 11373281, 16008343

(25) Complex assembly
Reaction: Syndecan-2 (SDC2) + Laminin alpha3 (LAMA3) => Syndecan-2/Laminin alpha3 [synapse]
Positive regulators: the process Fibroblast
Where:
  Syndecan-2/Laminin alpha3 = complex of Laminin alpha3 (LAMA3), Syndecan-2 (SDC2)
Evidence (PubMed): 11373281

(26) Complex assembly
Reaction: 2 Syndecan-2 (SDC2) => Syndecan-2 dimer
Catalysed by: EphB2 {active}
Where:
  Syndecan-2 dimer = complex of 2 Syndecan-2 (SDC2) {O4'-phospho-L-tyrosine at 191, O4'-phospho-L-tyrosine at 200}
Evidence (PubMed): 11580899, 16198615

(27) Complex assembly
Reaction: alpha2/beta1 Integrin + Syndecan-2 (SDC2) + Laminin alpha1 (LAMA1) => Syndecan-2/alpha2/beta1 Integrin {form 2}
Where:
  Syndecan-2/alpha2/beta1 Integrin {form 2} = complex of beta1 integrin (ITGB1), alpha2 Integrin (ITGA2), Syndecan-2 (SDC2), Laminin alpha1 (LAMA1)
Evidence (PubMed): 16945929

(28) Complex assembly
Reaction: HRAS [plasma membrane] + Syndecan-2 (SDC2) + Caveolin-2 (CAV2) => Syndecan-2/Caveolin-2/Ras [membrane raft]
Positive regulators: the process Transformation
Where:
  Syndecan-2/Caveolin-2/Ras = complex of Caveolin-2 (CAV2), Syndecan-2 (SDC2), HRAS {O4'-phospho-L-tyrosine at 191, O4'-phospho-L-tyrosine at 200}
Evidence (PubMed): 16997272

(29) Complex assembly
Reaction: Syndecan-2 (SDC2) + Kininogen (KNG1) => Syndecan-2/Kininogen
Where:
  Syndecan-2/Kininogen = complex of Kininogen (KNG1), Syndecan-2 (SDC2)
Evidence (PubMed): 10843988

(30) Complex assembly
Reaction: Syndecan-2 (SDC2) + Ezrin => Syndecan-2/Ezrin [cytoskeleton]
Catalysed by: RHOA {active}
Where:
  Syndecan-2/Ezrin = complex of Syndecan-2 (SDC2), Ezrin
Evidence (PubMed): 12860416, 10704377

Members (38): BAX, CASK, CASP3, CAV2, CSF2, CXCL8, EPB41, EPHB2, EZR, FGF19, FGF23, FGFR2, FGFR3, FGFR4, FN1, HRAS, ITGA2, ITGB1, KNG1, LAMA1, LAMA3, MAPK1, MAPK3, MAPK8, MMP2, NF1, PRKACA, PRKCD, PRRT2, RACK1, RASA1, RHOA, SDC2, SDCBP, SRC, TGFB1, TNFRSF13B, TRAPPC4

Pathway: Syndecan-2-mediated signaling events
NCI-Nature Pathway Interaction Database syndecan_2_pathway

Outcomes:
- actin cytoskeleton reorganization: positive regulators: Syndecan-2/Fibronectin
- Metastasis: inhibitors (-): Syndecan-2/MMP2
- positive regulation of cell-cell adhesion: positive regulators: Syndecan-2/Syntenin/PI-4-5-P2
- calcineurin-NFAT signaling pathway: positive regulators: Syndecan-2/TACI
- dendrite morphogenesis: positive regulators: Syndecan-2 dimer
- angiogenesis: positive regulators: Syndecan-2/IL8
- determination of left/right symmetry: positive regulators: Syndecan-2 (SDC2) {O-phospho-L-serine at 187, O-phospho-L-serine at 188}
- extracellular matrix organization: positive regulators: Syndecan-2/TGFB1